Spermidine
Azumapecten farreri, Comparative Toxicogenomics Database, MeSH D013095

Effects on cell and tissue processes:
- [sodium arsenate affects putrescine metabolic process] which results in decreased abundance of Spermidine, in Gills (PMID 36459772)
- [sodium arsenite affects spermidine metabolic process] which results in increased abundance of Spermidine, in Gills (PMID 36459772)
